Unfolded protein response
Homo sapiens pathway, WikiPathways WP4925
Classified as: endoplasmic reticulum stress  - the unfolded protein response pathway

The unfolded protein response (UPR) pathway regulates and protects the cell from improperly folded protein overload in the endoplasmic reticulum (ER). UPR can result in the slowing of protein synthesis, which gives the cell time to translate more chaperones to help process the proteins. If the stress is too high, UPR can eventually trigger apoptosis.

Interactions (the order is not curated; it follows the arrows of the diagram):
1. BiP (HSPA5) is converted to IRE1α (ERN1)
2. IRE1α (ERN1) leads to XBP1
3. IRE1α (ERN1) is converted to mRNAs miRNAs
4. XBP1 is converted to RTCB
5. RTCB is converted to XBP1(s) activated chaperone genes
6. mRNAs miRNAs leads to Regulated IRE1-dependent decay
7. Regulated IRE1-dependent decay is converted to TNFRSF10B
8. Regulated IRE1-dependent decay is converted to miRNAs
9. Regulated IRE1-dependent decay is converted to TXNIP
10. TNFRSF10B leads to Caspase-8
11. Caspase-8 is converted to BID
12. miRNAs is converted to Caspase-2 (CASP2)
13. Caspase-2 (CASP2) is converted to BID
14. TXNIP is converted to NLRP3 inflammasome
15. NLRP3 inflammasome is converted to Caspase-1
16. Caspase-1 leads to IL1B
17. IL1B is converted to Sterile inflammation
18. Sterile inflammation is converted to [Apoptosis]
19. PERK (EIF2AK3) leads to NFE2L2
20. PERK (EIF2AK3) is converted to EIF2S1
21. EIF2S1 is converted to ATF4
22. ATF4 is converted to ATF4 [nucleus]
23. ATF4 [nucleus] leads to CHOP (DDIT3) [nucleus]
24. CHOP (DDIT3) [nucleus] -> GADD35 (PPP1R15A) [nucleus] (transcription/translation)
25. CHOP (DDIT3) [nucleus] -> TNFRSF10B [nucleus] (transcription/translation)
26. CHOP (DDIT3) [nucleus] inhibits BCL2 [nucleus]
27. CHOP (DDIT3) [nucleus] leads to p53 (TP53) [nucleus]
28. GADD35 (PPP1R15A) [nucleus] is converted to GADD35 (PPP1R15A)
29. GADD35 (PPP1R15A) inhibits EIF2S1
30. TNFRSF10B [nucleus] is converted to TNFRSF10B
31. TNFRSF10B leads to BID
32. p53 (TP53) [nucleus] -> BBC3 [nucleus] (transcription/translation)
33. p53 (TP53) [nucleus] -> PMAIP1 [nucleus] (transcription/translation)
34. p53 (TP53) [nucleus] -> BCL2L11 [nucleus] (transcription/translation)
35. BBC3 [nucleus] is converted to BBC3
36. PMAIP1 [nucleus] is converted to PMAIP1
37. BCL2L11 [nucleus] is converted to BCL2L11
38. ATF6 is converted to (MBTPS1, MBTPS2)
39. (MBTPS1, MBTPS2) cleaves ATF6
40. ATF6 is converted to ATF6 activated chaperone genes

Genes and proteins (25): BCL2, NFE2L2, PMAIP1, EIF2S1, DDIT3, TNFRSF10B, ATF4, Caspase-8, BBC3, PPP1R15A, ERN1, MBTPS1, IL1B, XBP1, HSPA5, Caspase-1, RTCB, TXNIP, CASP2, MBTPS2, ATF6, BCL2L11, BID, EIF2AK3, TP53

Linked pathways: ROS; Apoptosis
References:
- Hetz C et al. (2018) The Unfolded Protein Response and Cell Fate Control. Mol Cell. PMID 29107536